GCC2 (Homo sapiens): relations recorded in Comparative Toxicogenomics Database
Gene-to-gene relations here were derived automatically, often by joining two papers through a shared chemical. They need not mean that one gene acts on the other.

GCC2 has its expression controlled by GCC2-AS1 [PMID 33656867]; NOG [PMID 27188386]; PIK3CA [PMID 20453058].
GCC2 is affected by Arsenic Trioxide [PMID 22521957]; FR900359 [PMID 37730182]; acrolein [PMID 32699268]; all-trans-retinoic acid [PMID 23724009]; alpha-pinene [PMID 32699268]; benzo[a]pyrene [PMID 27901495]; benzo[a]pyrene diol epoxide I [PMID 19150397]; clorgyline [PMID 19691856]; clozapine [PMID 34122009]; cobalt dichloride [PMID 19376846]; copper(II) sulfate [PMID 19549813]; cyclosporin A [PMID 25562108]; dicrotophos [PMID 28302478]; dorsomorphin [PMID 27188386]; ethyl methanesulfonate [PMID 23649840]; formaldehyde [PMID 23649840]; methyl methanesulfonate [PMID 23649840]; ozone [PMID 32699268]; paracetamol [PMID 21420995, 33387578]; perfluorooctane-1-sulfonic acid [PMID 27153767]; phenylmercury acetate [PMID 26272509, 27188386]; silicon dioxide [PMID 25895662]; sodium arsenite [PMID 28595984, 33939924, 34032870]; valproic acid [PMID 17963808, 23179753, 25979313]; volatile organic compound [PMID 32699268].
GCC2 is in a complex with CAPRIN1.